Organism: Homo sapiens
Modification: ubiquitination

Substrates and sites (the sources may list a subunit or partner of the modifying enzyme):
1. NF2: Lys396 [SIGNOR; PMID 33058421]
2. ULK1: Lys933 [SIGNOR; PMID 27932573]

Enzyme: NEDD4L
Protein name: E3 ubiquitin-protein ligase NEDD4-like